Unilateral agenesis of kidney
Organism: Homo sapiens
Source: DisGeNet, disease

Members (8):
1. BMP4, DSTYK, FRAS1, FREM1, FREM2, GREB1L, RET, UPK3A